MNXR181945: aldehyde dehydrogenase [NAD(P)+]

Reaction: (11E,13E)-icosa-11,13-dienoate (MNXM40793) + NADPH (MNXM738702) = NADP(+) (MNXM5) + isopimara-7,15-dienal (MNXM734844) + H2O (WATER)
Not balanced or not checked.
Compounds:
- (11E,13E)-icosa-11,13-dienoate (MNXM40793; metacycM:CPD-9842), C20H35O2, charge -1, SMILES CCCCCC/C=C/C=C/CCCCCCCCCC(=O)[O-]
- NADPH (MNXM738702; chebi:57783), C21H26N7O17P3, charge -4, SMILES NC(=O)C1=CN([C@@H]2O[C@H](COP(=O)([O-])OP(=O)([O-])OC[C@H]3O[C@@H](N4C=NC5=C4N=CN=C5N)[C@H](OP(=O)([O-])[O-])[C@@H]3O)[C@@H](O)[C@H]2O)C=CC1
- NADP(+) (MNXM5; chebi:58349), C21H25N7O17P3, charge -3, SMILES NC(=O)C1=CC=C[N+]([C@@H]2O[C@H](COP(=O)([O-])OP(=O)([O-])OC[C@H]3O[C@@H](N4C=NC5=C4N=CN=C5N)[C@H](OP(=O)([O-])[O-])[C@@H]3O)[C@@H](O)[C@H]2O)=C1
- isopimara-7,15-dienal (MNXM734844; chebi:52485), C20H30O, charge 0, SMILES C=C[C@@]1(C)CC[C@H]2C(=CC[C@@H]3[C@]2(C)CCC[C@@]3(C)C=O)C1
- H2O (WATER; mnx:WATER), H2O, charge 0, SMILES [H]O[H]
EC numbers: 1.2.1.5 (aldehyde dehydrogenase [NAD(P)(+)])

The same reaction in each source database:
- ModelSEED rxn36635 (aldehyde dehydrogenase [NAD(P)+]; ALDEHYDE-DEHYDROGENASE-NADORNOP+-RXN.c.metaexp.CPD-8728_CPD-9842_NADP_NADPH; ALDH; aldehyde:NAD(P)+ oxidoreductase): H2O + NADP + 4 H+ + Isopimaradienal = NADPH + 11E, 13E-eicosadienoate
